Curated chemical-gene interactions, Comparative Toxicogenomics Database
Organism: Homo sapiens

Interactions in context:
- the compound analog binds to and results in decreased activity of AURKA protein (PMID 26808391)
- the compound analog binds to and results in decreased activity of AURKB protein (PMID 26808391)

Effects on cell and tissue processes:
- the compound analog results in decreased cell population proliferation, in HEK293 Cells (PMID 26808391)
- [the compound analog results in decreased cell population proliferation] which results in increased DNA synthesis involved in mitotic DNA replication, in HEK293 Cells (PMID 26808391)
- the compound analog affects chromosome segregation, in Lung, Cell Line, Tumor (PMID 26808391)
- [the compound analog affects mitotic cell cycle process] which affects chromosome segregation, in Lung, Cell Line, Tumor (PMID 26808391)
- the compound analog affects histone modification, in Lung, Cell Line, Tumor (PMID 26808391)
- the compound analog affects histone modification, in HEK293 Cells (PMID 26808391)
- the compound analog affects histone modification, in Bone and Bones, Cell Line, Tumor (PMID 26808391)
- the compound analog affects mitotic cell cycle process, in HEK293 Cells (PMID 26808391)
- the compound analog affects mitotic cell cycle process, in Bone and Bones, Cell Line, Tumor (PMID 26808391)
- the compound analog affects mitotic cell cycle process, in Lung, Cell Line, Tumor (PMID 26808391)
- [the compound analog affects mitotic cell cycle process] which affects spindle pole, in Lung, Cell Line, Tumor (PMID 26808391)
- the compound analog affects spindle pole, in Lung, Cell Line, Tumor (PMID 26808391)

Compound: 4-(2-thiazolylazo)resorcinol (MeSH C026054)
